A glycan

Properties:
Mass: 3067.8
Composition: (Gal)2 (GalNAc)1 (GlcNAc)5 (LFuc)1 (Man)3 (Neu5Ac)3

The glycan described above: (Gal)2 (GalNAc)1 (GlcNAc)5 (LFuc)1 (Man)3 (Neu5Ac)3
KEGG glycan G04582

Cross-references:
CCSD
GlyTouCan: G60532CM
JCGGDB: JCGG-STR011056
